MNXR120075: reaction in the MetaNetX namespace

Reaction: N-acetyl-beta-D-glucosamine 6-phosphate (MNXM1364174) + a phosphorylated phosphoacetylglucosamine mutase (MNXM148002) + 4 H(+) (MNXM1) = a phosphoacetylglucosamine mutase (MNXM148000) + N-acetyl-D-glucosamine 1,6-bisphosphate (MNXM739014)
Mass and charge balanced.

The same reaction in each source database:
- MetaCyc RXN-16425: a phosphorylated phosphoacetylglucosamine mutase + N-acetyl-D-glucosamine 6-phosphate <=> N-acetyl-D-glucosamine 1,6-bisphosphate + a phosphoacetylglucosamine mutase
